2-deoxy-D-ribose 1-phosphate degradation in Thermoplasma volcanium (strain ATCC 51530 / DSM 4299 / JCM 9571 / NBRC 15438 / GSS1)

Class: Carbohydrate degradation

Sub-pathway: D-glyceraldehyde 3-phosphate and acetaldehyde from 2-deoxy-alpha-D-ribose 1-phosphate
Step 2 of 2: Deoxyribose-phosphate aldolase, gene deoC (TV0176), UniProt Q97CC6, EC 4.1.2.4
  2-deoxy-D-ribose 5-phosphate = D-glyceraldehyde 3-phosphate + acetaldehyde [RHEA:12821]
  Location: Cytoplasm
  Evidence for the pathway: by sequence model
